Proposed relationship between demand for carbon for growth and the rate of starch accumulation
Regulatory Properties of ADP Glucose Pyrophosphorylase Are Required for Adjustment of Leaf Starch Synthesis in Different Photoperiods. Sam T. Mugford, et al. Plant Physiol. 2014 Dec;166(4):1733-1747. PMC4256850, F6

Proposed relationship between demand for carbon for growth and the rate of starch accumulation. A, At the start of the day in 12:12 conditions, demand for Suc for growth (green arrow) is relatively high. This stimulates flux of carbon from the Calvin-Benson cycle into the cytosol via the triose-P- transporter (purple), creating conditions of relatively high and low in the chloroplast and thus inhibiting (red line) and causing a relatively low rate of starch synthesis. B, At the start of the day in 6:18 conditions or following an unexpected extension of the night in 12:12 conditions, demand for Suc for growth is low. Suc and intermediates of the pathway build up in the cytosol, resulting in a relatively low flux of triose phosphates from the Calvin-Benson cycle into the cytosol, relatively high and low in the chloroplast, and thus activation of and a relatively high rate of starch synthesis.
